Organism: Homo sapiens

Regulation collected from pathway and interaction resources:
AR (Androgen receptor) activates [this gene product] [SPIKE, Wang; PMID 10485450]
Signalling regulators without a cited paper, each activates [this gene product]: KDM3A, POU2F1 [Wang]
AR (Androgen receptor) induces transcription of [this gene product] [DoRothEA-A, DoRothEA-reviews, ExTRI, HTRIdb, IntAct, ReMap, SIGNOR, TRRUST, DoRothEA confidence A; PMID 19176386, 20308527, 20610535, 20623637, 21761340, 23192983, 24505269]
ERG (Transcriptional regulator ERG) induces transcription of [this gene product] [GEREDB, IntAct, Pavlidis2021, TRRUST, DoRothEA confidence A; PMID 20563261, 23913826, 24418414]
NKX3-1 (Homeobox protein Nkx-3.1) induces transcription of [this gene product] [TRRUST, DoRothEA confidence D; PMID 24418414]
2536 inhibits [this gene product] [SIGNOR; PMID 32142651]
5284360 inhibits [this gene product] [SIGNOR; PMID 32142651]
SRA1 acts on [this gene product] [LncRNADisease; PMID 20219889]
Binding partners, no direction known: ACE2 [BioGRID, HINT; PMID 35240221, 21068237]; PLP2 [HuRI, IntAct; PMID 32296183]; SCD [HuRI, IntAct; PMID 32296183]; STX7 [HuRI, IntAct; PMID 32296183]; [this gene product] [HINT, HPRD; PMID 36949045, 38641728, 11245484]; TTMP [HuRI, IntAct; PMID 32296183]

Intercellular roles and location: cell surface enzyme, cell surface peptidase, extracellular, intracellular, plasma membrane, receptor, secreted, transmembrane, transmembrane predicted
SIGNOR pathways: Prostate Cancer

Target: TMPRSS2
Identifier: O15393
Protein name: Transmembrane protease serine 2